trichloroethene degradation

Source: MetaCyc pathway diagram

Identifier: PWY-5822

Processes:
1. O2 + trichloroethanol => 2,2,2-trichloroacetate + H+ + H2O
2. trichloroethene + O2 => H+ + 2,2,2-trichloroacetate
3. 2 NADPH + O2 + 2,2,2-trichloroacetate => 2 H+ + 2 NADP+ + oxalate + 3 chloride
4. trichloroethene + NADPH + O2 => NADP+ + H+ + 2,2-dichloroacetate + chloride
5. 2,2-dichloroacetate + O2 + NADPH => oxalate + 2 H+ + NADP+ + 2 chloride
6. 2 H+ + O2 + trichloroethene + 2 NADPH => trichloroethanol + 2 NADP+ + H2O
7. trichloroethanol + UDP-α-D-glucose => trichloroethanol glucoside + UDP + H+
